Organism: Drosophila melanogaster

Components:
1. bin3 (7SK snRNA methylphosphate capping enzyme bin3, UniProt Q7K480)
2. Hexim (UniProt Q8INF6)
3. Larp7 (UniProt Q9W362)
4. RNA URS00007F2EC7_7227

Evidence: biological system reconstruction evidence based on inference from background scientific knowledge used in manual assertion (ECO:0005547)
References: PMID 21262214, PMID 22379134

Complex: 7SK small nuclear ribonuclearprotein
Complex Portal accession: CPX-2830

Plays a central role in RNA polymerase II elongation control by sequestering positive transcription elongation factor complex b (P-TEFb, CPX-2432) and therefore regulating the availability of active P-TEFb.

Gene Ontology: 7SK snRNP (GO:0120259); negative regulation of transcription elongation from RNA polymerase II promoter (GO:0034244); P-TEFb complex binding (GO:0106140)